Members of one enzyme class:

- violaxanthin de-epoxidase. all-trans-violaxanthin + 2 L-ascorbate = all-trans-zeaxanthin + 2 L-dehydroascorbate + 2 H2O

These make up enzyme class EC 1.23.5.-: Oxidoreductases > Reducing C-O-C group as acceptor > With a quinone or similar compound as acceptor.
